Pathway: dUMP biosynthesis
Organism: Shewanella halifaxensis (strain HAW-EB4)

Class: Pyrimidine metabolism

Sub-pathway: dUMP from dCTP (dUTP route)
Step 2 of 2: Deoxyuridine 5'-triphosphate nucleotidohydrolase, gene dut (Shal_0427), UniProt B0TQK9, EC 3.6.1.23
  dUTP + H2O = dUMP + diphosphate + H(+) [RHEA:10248]
  Cofactors: Mg(2+)
  Evidence for the pathway: by sequence model
